ytxG to ytxJ operon
Bacillus subtilis 168, SubtiWiki

Genes in order:
1. ytxG
2. ytxH (BSU_29770): unknown
3. ytxJ
